CES1: pathway-derived functional interactions
Reactome functional interaction network. Organism: Homo sapiens.

CES1 is acted on by [expression control] HNF4A.